Casini2022 - genome scale metabolic model (iMTD22IC) of Methanothermobacter thermautotrophicus Delta H (BioModels MODEL2211290001): Acetyl-CoA pathway
Organism: Methanothermobacter thermautotrophicus str. Delta H
1 reaction and 1 gene.

1. Acetyl-CoA synthetase/acetate CoA ligase (ACS), EC 6.2.1.1
   Acetate + ATP + Coenzyme A, CoA-SH -> Acetyl-CoA + AMP + Diphosphate + Intracellular proton, H+_c  (cytosol)
   Genes: ISG35_07685
   KEGG R00235